cresolphthalein
Homo sapiens, Comparative Toxicogenomics Database, MeSH C010092

Cresolphthalein results in decreased activity of protein:
- AKR1C1, AKR1C2, AKR1C3, AKR1C4 (PMID 12604236)

Interactions in context:
- cresolphthalein binds to and results in decreased activity of NR1I3 protein alternative form (PMID 20869355)
